DNA polymerase alpha:primase (DNA polymerase alpha:primase [nucleoplasm])
Signalling relations curated in SPIKE. Organism: Homo sapiens.
Generated from Reactome DNA_polymerase_alpha_primase__nucleoplasm_1

Complex with members: POLA, Primase